MNXR205115: reaction in the MetaNetX namespace

Reaction: all-cis-10,13,16,19-docosatetraenoyl-CoA + sn-glycerol 3-phosphate = 1-Acylglycerol-3P-10,13,16,19-Doco + CoA
Mass and charge balanced.
Compounds:
- all-cis-10,13,16,19-docosatetraenoyl-CoA (MNXM1560355; vmhM:CE4854), C43H66N7O17P3S, charge -4, SMILES CCC=CCC=CCC=CCC=CCCCCCCCCC(=O)SCCN=C([O-])CCN=C([O-])C(O)C(C)(C)COP(=O)(O)OP(=O)(O)OCC1OC(N2C=NC3=C(N)N=CN=C32)C(O)C1OP(=O)([O-])[O-]
- sn-glycerol 3-phosphate (MNXM66; chebi:57597), C3H7O6P, charge -2, SMILES O=P([O-])([O-])OC[C@H](O)CO
- 1-Acylglycerol-3P-10,13,16,19-Doco (MNXM1560480; vmhM:M00436), C25H41O7P, charge -2, SMILES CCC=CCC=CCC=CCC=CCCCCCCCCC(=O)OC[C@H](O)COP(=O)([O-])[O-]
- CoA (MNXM727276; chebi:57287), C21H32N7O16P3S, charge -4, SMILES CC(C)(COP(=O)([O-])OP(=O)([O-])OC[C@H]1O[C@@H](N2C=NC3=C2N=CN=C3N)[C@H](O)[C@@H]1OP(=O)([O-])[O-])[C@@H](O)C(=O)NCCC(=O)NCCS

The same reaction in each source database:
- VMH HMR_0532: Glycerol 3-phosphate + all-cis-10,13,16,19-docosatetraenoyl-CoA => Coenzyme A + 1-Acylglycerol-3P-10,13,16,19-Doco
